Compound: DAMGO
KEGG compound C11318
Also called: (D-Ala(2)-mephe(4)-gly-ol(5))enkephalin; Tyr-D-Ala-Gly-MePhe-Gly-ol

Properties:
- Formula: C26H35N5O6
- Exact mass: 513.2587
- Mol weight: 513.59

Cross-references:
- CAS: 78123-71-4
- PubChem: 13493
- ChEBI: 272
- NIKKAJI: J23.722A
